Thio-Molybdenum Cofactor Biosynthesis (SMP0012046, PW012907)

Organism: Arabidopsis thaliana
Category: Metabolite Pathway / Metabolic

Description
Thio-molybdenum cofactor biosynthesis is a pathway that begins in the mitochondrial matrix and ends in the cytosol by which GTP becomes thio-molybdenum cofactor, the sulfo-form of molybdenum cofactor required by certain plant enzymes. First, the enzyme GTP 3',8-cyclase, located in the mitochondrial matrix, catalyzes the conversion of GTP, S-adenosylmethionine, and a reduced electron acceptor to 3′,8-cH2GTP, L-methionine, 5'-deoxyadenosine, an oxidized electron acceptor, and a hydrogen ion with the help of a [4Fe-4S] cluster cofactor. Second, cyclic pyranopterin monophosphate (cPMP) synthase catalyzes the conversion of 3′,8-cH2GTP to cPMP and pyrophosphate. Next, ABC transporter of the mitochondrion 3 (ATM3) exports cPMP from the mitochondrial matrix into the cytosol where it is acted upon by molybdopterin (MPT) synthase. MPT synthase is a heterotetramer composed of 2 large and 2 small subunits. The two small subunits are thiocarboxylated by molydopterin synthase sulfurtransferase, and each transfers a sulfur to cPMP to generate the dithiolene in molybdopterin and releasing hydrogen ion in the process. The following enzyme in the pathway, molybdenum insertase is a two-domain protein that catalyzes the fourth and fifth reactions. The smaller C-terminal Cnx1G domain functions as a molybdopterin molybdotransferase and activates molybdopterin for molybdenum insertion. The product of this reaction, molybdopterin adenine dinucleotide (MPT-AMP), is then transferred to the larger N-terminal Cnx1E domain which exhibits molybdopterin adenylyltransferase activity and inserts molybdenum into the dithiolene of molybdopterin, creating molybdenum cofactor (Moco). Molybdenum insertase requires a divalent cation (e.g. magnesium) as a cofactor. Lastly, molybdenum cofactor sulfurtransferase uses L-cysteine and a reduced electron acceptor to convert molybdenum cofactor into thio-molybdenum cofactor, producing L-alanine, oxidized electron acceptor, and water as byproducts. It requires pyridoxal 5'-phosphate as a cofactor.

Reactions
1. Guanosine triphosphate + reduced electron acceptor + S-Adenosylmethionine => 3',8-cH2GTP + oxidized electron acceptor + L-Methionine + 5'-Deoxyadenosine + Hydrogen Ion; catalyst: GTP 3',8-cyclase (CNX2); EC 4.1.99.22; in Mitochondrial Matrix
2. 3',8-cH2GTP => Pyrophosphate + Cyclic pyranopterin monophosphate; catalyst: cPMP synthase (CNX3); EC 4.6.1.17; in Mitochondrial Matrix
3. Transport: Cyclic pyranopterin monophosphate [Mitochondrial Matrix] => Cyclic pyranopterin monophosphate [Cytosol]; transporter: ABC transporter of the mitochondrion 3 (ABCB25)
4. Cyclic pyranopterin monophosphate + Water => 4 Hydrogen Ion + Molybdopterin; catalyst: molybdopterin synthase (CNX7, AT2G43760); EC 2.8.1.12; in Cytosol
5. Molybdopterin + Hydrogen Ion + Adenosine triphosphate => Molybdopterin-AMP + Pyrophosphate; catalyst: molybdenum insertase (B73); EC 2.7.7.75
6. Molybdate + Hydrogen Ion + Molybdopterin-AMP => Adenosine monophosphate + molybdenum cofactor (Moco) + Water; catalyst: molybdenum insertase (B73); in Cytosol
7. L-Cysteine + reduced electron acceptor + molybdenum cofactor (Moco) => Thio-molybdenum cofactor + L-Alanine + oxidized electron acceptor + Water; catalyst: molybdenum cofactor sulfurtransferase (ABA3); EC 2.8.1.9; in Cytosol

Linked pathways
Purine Metabolism via Guanosine triphosphate

Proteins
molybdenum cofactor sulfurtransferase (ABA3, Q9C5X8); molybdenum insertase (B73, Q39054); cPMP synthase (CNX3, Q39056); GTP 3',8-cyclase (CNX2, Q39055); molybdopterin synthase small subunit (CNX7, Q9S7A3); molybdopterin synthase large subunit (AT2G43760, O22827); ABC transporter of the mitochondrion 3 (ABCB25, Q9LVM1)

Metabolites
3',8-cH2GTP; 5'-Deoxyadenosine; Adenosine monophosphate; Adenosine triphosphate; Cyclic pyranopterin monophosphate; Guanosine triphosphate; Hydrogen Ion; L-Alanine; L-Cysteine; L-Methionine; Molybdate; Molybdopterin; Molybdopterin-AMP; Pyrophosphate; S-Adenosylmethionine; Thio-molybdenum cofactor; Water; molybdenum cofactor (Moco); oxidized electron acceptor; reduced electron acceptor

References
PMID 20164445, PMID 16669776, PMID 23630326, PMID 25941396, PMID 11553608, PMID 7890743, PMID 10617197, PMID 27862469, PMID 11130712, PMID 10940562